Prostaglandin E3 (cpd03859) in ModelSEED biochemistry

formula C20H29O5, charge -1, mass 349.0; SMILES CC/C=C\C[C@H](O)/C=C/[C@H]1[C@H](O)CC(=O)[C@@H]1C/C=C\CCCC(=O)[O-]; InChIKey CBOMORHDRONZRN-QLOYDKTKSA-M

Synonyms: (5Z,11alpha,13E,15S,17Z)-11,15-dihydroxy-9-oxoprosta-5,13,17-trien-1-oic acid; (5Z,13E,15S,17Z)-11alpha,15-dihydroxy-9-oxoprosta-5,13,17-trien-1-oate; (5Z,13E,15S,17Z)-11alpha,15-dihydroxy-9-oxoprosta-5,13,17-trien-1-oic acid; 9-oxo-11R,15S-dihydroxy-5Z,13E,17Z-prostatrienoic acid; PGE3

KEGG C06439; MetaCyc CPD-25818; ChEBI 133132

Formed in:
- prostaglandin H3 => Prostaglandin E3 (rxn52961)
Consumed in:
- NAD + Prostaglandin E3 <=> NADH + H+ + 15-dehydro-prostaglandin E3 (rxn58626)